# LDHA
Organism: Homo sapiens

Complexes listed under this subunit:
- L-lactate dehydrogenase complex, A3B1 variant: LDHA, LDHB [ComplexPortal; PMID 24816116, 15117937, 33505966, 14755292, 31146503]
- L-lactate dehydrogenase A complex: LDHA x8 [ComplexPortal, PDB; PMID 24816116, 15117937, 33505966, 14755292, 31146503; PDB:4m49, PDB:6baz, PDB:4ajp, PDB:4l4s, PDB:1i10, PDB:5w8h, PDB:6q0d, PDB:5zjf]